Reaction: (2S)-2-methylbutanoyl-CoA + Enzyme N6-(dihydrolipoyl)lysine = CoA + [Dihydrolipoyllysine-residue (2-methylpropanoyl)transferase] S-(2-methylbutanoyl)dihydrolipoyllysine
Not balanced or not checked.
Compounds:
- (2S)-2-methylbutanoyl-CoA (MNXM1364163; chebi:88166), C26H40N7O17P3S, charge -4, SMILES CC[C@H](C)C(=O)SCCNC(=O)CCNC(=O)[C@H](O)C(C)(C)COP(=O)([O-])OP(=O)([O-])OC[C@H]1O[C@@H](N2C=NC3=C2N=CN=C3N)[C@H](O)[C@@H]1OP(=O)([O-])[O-]
- Enzyme N6-(dihydrolipoyl)lysine (MNXM731216; keggC:C15973), C8H16NOS2*, charge 0, SMILES [*]NC(=O)CCCC[C@@H](S)CCS
- CoA (MNXM727276; chebi:57287), C21H32N7O16P3S, charge -4, SMILES CC(C)(COP(=O)([O-])OP(=O)([O-])OC[C@H]1O[C@@H](N2C=NC3=C2N=CN=C3N)[C@H](O)[C@@H]1OP(=O)([O-])[O-])[C@@H](O)C(=O)NCCC(=O)NCCS
- [Dihydrolipoyllysine-residue (2-methylpropanoyl)transferase] S-(2-methylbutanoyl)dihydrolipoyllysine (MNXM738206; keggC:C15979), C13H24NO2S2*, charge 0, SMILES [*]NC(=O)CCCC[C@@H](S)CCSC(=O)[C@@H](C)CC

The same reaction in each source database:
- KEGG: (S)-2-Methylbutanoyl-CoA + Enzyme N6-(dihydrolipoyl)lysine <=> CoA + [Dihydrolipoyllysine-residue (2-methylpropanoyl)transferase] S-(2-methylbutanoyl)dihydrolipoyllysine

Names: (S)-2-methylbutanoyl-CoA:enzyme N6-(dihydrolipoyl)lysine S-(2-methylbutanoyl)transferase; dihydrolipoyllysine-residue (2-methylpropanoyl)transferase
EC numbers: 2.3.1.168 (dihydrolipoyllysine-residue (2-methylpropanoyl)transferase)
Source identifiers: KEGG R03174
MetaNetX MNXR108002
